Mechanistic illustration of IL12@NAM for promoting CD8+ T cell activation while reducing exhuastion in the TME
Interleukin 12-tethered nano-aluminum adjuvant orchestrates environmental immunomodulation to empower cytotoxic T cells against solid tumors. Aining Shen, et al. Acta Pharm Sin B. 2026 Jun;16(6). PMC13304824, S1

Mechanistic illustration of IL12@NAM for promoting CD8+ T cell activation while reducing exhuastion in the TME. (A) Schematic representation of IL12@NAM preparation and its acid-responsive release of Mg2+ and IL12. (B) Following peritumoral injection, IL12@NAM promotes CD8+ T cell infiltration into deep tumor tissues. (C) Released Mg2+ enhances CD8+ T cell activation via phosphorylation of FAK and ERK1/2 while synergizing with the Ca2+–NFAT pathway, leading to augmented T cell activation including CD69 and CD25 and cytotoxic cytokines release. Additionally, H+ neutralization and IL12/Mg2+ release alleviate immunosuppression by inhibiting Tregs and promoting Th1 CD4+ T cell differentiation. This further reduces CD8+ T cell exhaustion by downregulating PD1 expression

Automatic matches of the figure's words to Homo sapiens gene names (unchecked): IL12A, IL12B, TPO, CD8A, CD8B, NELFCD, ADHFE1, STAC3, IL2RA, ISG20, MAPK1, MAPK3, PTK2, MUC7, MCOLN1, NFATC1, PDCD1, RPL17
